RHEA:62680: naphtopyrone YWA1 = norrubrofusarin + H2O + H(+)

Left side:
- naphtopyrone YWA1 [YWA1]: CHEBI:133763; formula C14H12O6, charge 0; SMILES CC1(O)CC(=O)c2c(cc3cc(O)cc(O)c3c2O)O1
Right side:
- norrubrofusarin [norrubrofusarin(1−)]: CHEBI:145839; formula C14H9O5, charge -1; SMILES Cc1cc(=O)c2c([O-])c3c(O)cc(O)cc3cc2o1
- H2O [water]: CHEBI:15377; formula H2O, charge 0; SMILES O
- H(+) [hydron]: CHEBI:15378; formula H, charge 1; SMILES [H+]
Reaction SMILES (left to right): CC1(O)CC(=O)C2=C(C=C3C=C(O)C=C(O)C3=C2O)O1>>CC1=CC(=O)C2=C([O-])C3=C(C=C(O)C=C3O)C=C2O1.[H]O[H].[H+]
Status: approved, chemically balanced.
Cross-references: MetaCyc RXN-16922

Enzymes curated in Swiss-Prot (2 proteins, 2 organisms):
- Gibberella zeae (strain ATCC MYA-4620 / CBS 123657 / FGSC 9075 / NRRL 31084 / PH-1) (Wheat head blight fungus) (Fusarium graminearum): aurZ, Dehydratase aurZ (I1RF59; physiological direction left-to-right; experimental; PMID:23557488)
- Ustilaginoidea virens (Rice false smut fungus) (Villosiclava virens): ustZ, Dehydratase ustZ (A0A063C1W0; physiological direction left-to-right; curator inference; PMID:31050129)

Literature: PMID:23557488, PMID:21296881
